Type: protein
Organism: Homo sapiens

Curated causal relations that act on it:
HOPX (Homeodomain-only protein) increases the expression of [this protein] by transcriptional regulation (indirect).
  Evidence (PMID 21256618; Homo sapiens, keratinocyte): In the present study, we performed transcriptional profiling of cultured primary human keratinocytes and noted a robust induction of HOP upon calcium-induced cell differentiation. Overexpression of HOP using a lentiviral vector up-regulated [this protein] and LOR expression during keratinocyte differentiation.

Regulated entity: FLG
Identifier: P20930
Protein name: Filaggrin